FAM86B2 (Homo sapiens): relations recorded in Comparative Toxicogenomics Database

FAM86B2 is affected by Lactic Acid [PMID 30851411]; all-trans-retinoic acid [PMID 33167477]; benzo[a]pyrene [PMID 27901495]; iron dichloride [PMID 35984750]; silicon dioxide [PMID 25895662]; urethane [PMID 28818685].